Kinase: Pink1 (PTEN induced kinase 1)
Species: Rattus norvegicus
Database: PhosphoSitePlus kinase-substrate dataset
Notation: residue and position, then seven residues on each side, with modifiable residues in lower case

Substrates (1):
- Prkn (parkin RBR E3 ubiquitin protein ligase): S65 NCDLEQQsIVHIVQR in ubiquitin (in vitro, human kinase)
